Enoxolone (cpd01537) in ModelSEED biochemistry

formula C30H45O4, charge -1, mass 469.0; SMILES CC1(C)[C@@H](O)CC[C@]2(C)[C@H]3C(=O)C=C4[C@@H]5C[C@@](C)(C(=O)[O-])CC[C@]5(C)CC[C@@]4(C)[C@]3(C)CC[C@@H]12; InChIKey MPDGHEJMBKOTSU-YKLVYJNSSA-M

Synonyms: 3-beta-hydroxyglycyrrhetinate; 3beta-hydroxy-11-oxoolean-12-en-30-oate; Glycyrrhetinate; Glycyrrhetinic acid; Glycyrrhetinic_acid; glycyrrhetinate; glycyrrhetinic acid

KEGG C02283; MetaCyc CPD-13675; ChEBI 17573

Formed in:
- H2O + Glycyrrhizin <=> Enoxolone + 1,2-beta-D-Glucuronosyl-D-glucuronate (rxn02755, EC 3.2.1.128)
- NADPH + O2 + Glycyrrhetaldehyde => H2O + NADP + Enoxolone (rxn40149)
- 3 NADPH + 3 O2 + 2 H+ + 11-Oxo-beta-amyrin => 4 H2O + 3 NADP + Enoxolone (rxn40150)
- H2O + glycyrrhizin <=> Enoxolone + 1,2-beta-D-Glucuronosyl-D-glucuronate (rxn49134)
- 3 O2 + 11-Oxo-beta-amyrin + 3 reduced [NADPH--hemoprotein reductase] <=> 4 H2O + 4 H+ + Enoxolone + 3 oxidized [NADPH--hemoprotein reductase] (rxn50398)
- O2 + Glycyrrhetaldehyde + reduced [NADPH--hemoprotein reductase] <=> H2O + 2 H+ + Enoxolone + oxidized [NADPH--hemoprotein reductase] (rxn50401)
Consumed in:
- NADP + Enoxolone <=> NADPH + H+ + 3-Oxoglycyrrhetinate (rxn23104, EC 1.1.1.-)